Organism: Pseudomonas aeruginosa PAO1
Location: Cytoplasmic
General function: dUTP biosynthetic process, dUTP metabolic process
Specific function: dCTP deaminase activity, hydrolase activity

Reactions:
dCTP + H+ + H2O => ammonium + dUTP

Gene Ontology:
Function: dCTP deaminase activity; hydrolase activity
Process: dUTP biosynthetic process; dUTP metabolic process

Protein: probable deoxycytidine triphosphate deaminase dCTP deaminase (PA3480); also called dcd